beta-D-galactosyl-(1->3)-N-acetyl-beta-D-galactosaminide alpha-2,3-sialyltransferase
Rhea reaction RHEA:52380

Enzyme classification: EC 2.4.3.2, beta-D-galactosyl-(1->3)-N-acetyl-beta-D-galactosaminide alpha-2,3-sialyltransferase
Equation: a beta-D-galactosyl-(1->3)-N-acetyl-beta-D-galactosaminyl derivative + CMP-N-acetyl-beta-neuraminate = an N-acetyl-alpha-neuraminyl-(2->3)-beta-D-galactosyl-(1->3)-N-acetyl-beta-D-galactosaminyl derivative + CMP + H(+)
Left side:
- a beta-D-galactosyl-(1->3)-N-acetyl-beta-D-galactosaminyl derivative [β-D-galactosyl-(1→3)-N-acetyl-β-D-galactosaminide]: CHEBI:136588; formula C14H24NO11R, charge 0; SMILES *O[C@@H]1O[C@H](CO)[C@H](O)[C@H](O[C@@H]2O[C@H](CO)[C@H](O)[C@H](O)[C@H]2O)[C@H]1NC(C)=O
- CMP-N-acetyl-beta-neuraminate [CMP-N-acetyl-β-neuraminate(2−)]: CHEBI:57812; formula C20H29N4O16P, charge -2; SMILES CC(=O)N[C@H]1[C@H]([C@H](O)[C@H](O)CO)O[C@](OP(=O)([O-])OC[C@H]2O[C@@H](n3ccc(N)nc3=O)[C@H](O)[C@@H]2O)(C(=O)[O-])C[C@@H]1O
Right side:
- an N-acetyl-alpha-neuraminyl-(2->3)-beta-D-galactosyl-(1->3)-N-acetyl-beta-D-galactosaminyl derivative [N-acetyl-α-neuraminyl-(2→3)-β-D-galactosyl-(1→3)-N-acetyl-β-D-galactosaminide(1−)]: CHEBI:136589; formula C25H40N2O19R, charge -1; SMILES *O[C@@H]1O[C@H](CO)[C@H](O)[C@H](O[C@@H]2O[C@H](CO)[C@H](O)[C@H](O[C@]3(C(=O)[O-])C[C@H](O)[C@@H](NC(C)=O)[C@H]([C@H](O)[C@H](O)CO)O3)[C@H]2O)[C@H]1NC(C)=O
- CMP [cytidine 5'-monophosphate(2−)]: CHEBI:60377; formula C9H12N3O8P, charge -2; SMILES Nc1ccn([C@@H]2O[C@H](COP(=O)([O-])[O-])[C@@H](O)[C@H]2O)c(=O)n1
- H(+) [hydron]: CHEBI:15378; formula H, charge 1; SMILES [H+]
Reaction SMILES (left to right): *O[C@@H]1O[C@H](CO)[C@H](O)[C@H](O[C@@H]2O[C@H](CO)[C@H](O)[C@H](O)[C@H]2O)[C@H]1NC(C)=O.[H][C@@]1([C@H](O)[C@H](O)CO)O[C@](OP(=O)([O-])OC[C@H]2O[C@@H](N3C=CC(N)=NC3=O)[C@H](O)[C@@H]2O)(C(=O)[O-])C[C@H](O)[C@H]1NC(C)=O>>*O[C@@H]1O[C@H](CO)[C@H](O)[C@H](O[C@@H]2O[C@H](CO)[C@H](O)[C@H](O[C@]3(C(=O)[O-])C[C@H](O)[C@@H](NC(C)=O)[C@]([H])([C@H](O)[C@H](O)CO)O3)[C@H]2O)[C@H]1NC(C)=O.NC1=NC(=O)N([C@@H]2O[C@H](COP(=O)([O-])[O-])[C@@H](O)[C@H]2O)C=C1.[H+]
Status: approved, chemically balanced.
Gene Ontology function: GO:0047288 beta-D-galactosyl-(1->3)-N-acetyl-beta-D-galactosaminide alpha-2,3- sialyltransferase activity
Cross-references: MetaCyc RXN-18256; KEGG R11715

Enzymes curated in Swiss-Prot (4 proteins, 4 organisms):
- Homo sapiens (Human): ST3GAL4, CMP-N-acetylneuraminate-beta-galactosamide-alpha-2,3-sialyltransferase 4 (Q11206; physiological direction left-to-right; experimental; PMID:8288606)
- Mus musculus (Mouse): St3gal4, CMP-N-acetylneuraminate-beta-galactosamide-alpha-2,3-sialyltransferase 4 (Q91Y74; physiological direction left-to-right; by similarity)
- Pan troglodytes (Chimpanzee): ST3GAL4, CMP-N-acetylneuraminate-beta-galactosamide-alpha-2,3-sialyltransferase 4 (P61130; physiological direction left-to-right; by similarity)
- Rattus norvegicus (Rat): St3gal4, CMP-N-acetylneuraminate-beta-galactosamide-alpha-2,3-sialyltransferase 4 (P61131; physiological direction left-to-right; by similarity)

Literature: PMID:438198, PMID:8180204, PMID:8920913, PMID:8288606, PMID:9266697, PMID:4351506, PMID:8375377
